ca15a (ZFIN:ZDB-GENE-070424-7)
GO-CAM causal activity model. Organism: Danio rerio.

Annotated activities:
- ca15a acts causally upstream of or within sodium ion import across plasma membrane [PMID 23565095]
- ca15a acts causally upstream of or within sodium ion transport [PMID 18322140]
- ca15a acts causally upstream of or within regulation of pH [PMID 18322140]
Other statements:
- ca15a (located in external side of plasma membrane) [PMID 23565095]